Curated chemical-gene interactions, Comparative Toxicogenomics Database
Organism: Homo sapiens

The compound results in increased expression of mRNA:
- DNAJB4 (PMID 27965148)

The compound results in decreased activity of protein:
- HSD3B1 (PMID 39159849)

Compound: hexyl salicylate (MeSH C526485)
